Organisms with evidence: Abies grandis, Arabidopsis thaliana, Ocimum basilicum, Mentha spicata, Picea abies, Solanum lycopersicum, Ips pini, Salvia stenophylla
Source: MetaCyc

Reactions in order:
1. geranyl diphosphate => (4S)-limonene + diphosphate (EC 4.2.3.16)
   enzyme: limonene synthase [Abies grandis], encoded by g-cam (Q948Z0), g-βphe (Q9M7D1), f-γhum (O64405), f-δsel1 (O64404), g-teo (Q9M7D0), g-pin2 (Q9M7C9)
   enzyme: limonene synthase, gene not recorded (protein (4S)-limonene synthase)
   enzyme: (-)-(4S)-limonene synthase [Abies grandis], encoded by g-lim1 (O22340)
   enzyme: limonene synthase [Arabidopsis thaliana], encoded by TPS10 (At2g24210)
   enzyme: (4S)-limonene synthase [Ocimum basilicum], encoded by FES (Q5SBP2)
   enzyme: limonene synthase [Mentha spicata], encoded by LC (Q40322)
   enzyme: limonene synthase [Picea abies], encoded by TPS-Lim (Q675L1), TPS-Car (Q84SM8)
   enzyme: (-)-(4S)-limonene synthase [Picea abies], encoded by TPS-Pin (Q675L3)
   enzyme: (-)-(4S)-limonene synthase [Arabidopsis thaliana], encoded by TPS-Cin
2. geranyl diphosphate => (-)-β-pinene + diphosphate (EC 4.2.3.120)
   enzyme: β-pinene synthase [Abies grandis], encoded by g-teo (Q9M7D0), g-pin2 (Q9M7C9), g-βphe (Q9M7D1)
   enzyme: (-)-β-pinene synthase [Picea abies], encoded by TPS-Pin (Q675L3)
   enzyme: (-)-β-pinene synthase [Abies grandis], encoded by g-pin1 (O24475), g-lim1 (O22340)
   enzyme: β-pinene synthase, gene not recorded (protein 1,8-cineole synthase)
   enzyme: β-pinene synthase [Picea abies], encoded by TPS-Lim (Q675L1)
   enzyme: (-)-beta-pinene synthase [Arabidopsis thaliana], encoded by TPS-Cin
3. geranyl diphosphate => (-)-α-pinene + diphosphate (EC 4.2.3.119)
   enzyme: α-pinene synthase [Picea abies], encoded by TPS-Car (Q84SM8), TPS-Lim (Q675L1)
   enzyme: (-)-α-pinene synthase [Abies grandis], encoded by g-pin1 (O24475), g-lim1 (O22340)
   enzyme: (-)-α-pinene synthase [Ocimum basilicum], encoded by FES (Q5SBP2)
   enzyme: α-pinene synthase [Abies grandis], encoded by g-teo (Q9M7D0), g-βphe (Q9M7D1), g-cam (Q948Z0), g-pin2 (Q9M7C9)
   enzyme: (-)-α-pinene synthase [Picea abies], encoded by TPS-Pin (Q675L3)
   enzyme: α-pinene synthase, gene not recorded (protein 1,8-cineole synthase)
   enzyme: (-)-alpha-pinene synthase [Arabidopsis thaliana], encoded by TPS-Cin
4. geranyl diphosphate => β-myrcene + diphosphate (EC 4.2.3.15)
   enzyme: myrcene synthase [Picea abies], encoded by TPS-Myr (Q675K9), TPS-Lim (Q675L1), TPS-Car (Q84SM8)
   enzyme: β-myrcene synthase [Picea abies], encoded by TPS-Lin (Q675L2), TPS-Pin (Q675L3)
   enzyme: β-myrcene synthase [Solanum lycopersicum], encoded by MTS2 (Q1XBU4)
   enzyme: myrcene synthase [Abies grandis], encoded by g-myr (O24474), f-δsel1 (O64404), f-γhum (O64405)
   enzyme: myrcene synthase [Arabidopsis thaliana], encoded by TPS10 (At2g24210), TPS-Cin
   enzyme: myrcene synthase [Ips pini], encoded by GPPS (Q58GE8)
   enzyme: myrcene synthase, gene not recorded (protein 1,8-cineole synthase)
5. geranyl diphosphate => (-)-β-phellandrene + diphosphate (EC 4.2.3.52)
   enzyme: β-phellandrene synthase [Solanum lycopersicum], encoded by MTS2 (Q1XBU4)
   enzyme: β-phellandrene synthase [Picea abies], encoded by TPS-Car (Q84SM8)
   enzyme: β-phellandrene synthase [Abies grandis], encoded by g-pin2 (Q9M7C9), g-βphe (Q9M7D1)
   enzyme: (-)-β-phellandrene synthase [Picea abies], encoded by TPS-Pin (Q675L3)
   enzyme: (-)-β-phellandrene synthase [Abies grandis], encoded by g-lim1 (O22340)
6. geranyl diphosphate => (+)-3-carene + diphosphate (EC 4.2.3.107)
   enzyme: 3-carene synthase [Picea abies], encoded by TPS-Car (Q84SM8)
   enzyme: 3-carene synthase [Salvia stenophylla], encoded by cs (Q8L5J7)
   enzyme: (+)-3-carene synthase [Picea abies], encoded by TPS-Lin (Q675L2)
7. geranyl diphosphate => tricyclene + diphosphate (EC 4.2.3.105)
   enzyme: tricyclene synthase [Arabidopsis thaliana], encoded by TPS10 (At2g24210)
8. geranyl diphosphate => (-)-camphene + diphosphate (EC 4.2.3.117)
   enzyme: camphene synthase [Abies grandis], encoded by g-cam (Q948Z0)
   follows step 1, 2, 3, 4, 5, 6

Genes (21): g-cam, g-βphe, g-lim1, TPS10, f-γhum, FES, f-δsel1, LC, g-teo, TPS-Lim, TPS-Pin, g-pin2, TPS-Car, TPS-Cin, g-pin1, TPS-Myr, TPS-Lin, MTS2, g-myr, GPPS, cs

The pathway described above is: oleoresin monoterpene volatiles biosynthesis

Identifier: PWY-5423
Pathway class: Monoterpenoid Biosynthesis
Part of: superpathway of oleoresin turpentine biosynthesis
Linked pathways: geranyl diphosphate -> geranyl diphosphate biosynthesis
Expected taxonomic range: Coniferales
